SynGO synapse annotation of Ncs1
GO-CAM causal activity model. Organism: Rattus norvegicus.
Rationale: NCS-1 is found in dendritic shafts and spines. Pre-immbedding immunolabeling of NCS-1 in striatum brain slices from rat. The NCS-1 signal was enhanced by a DAB reaction. No KO control or antibody verifications. The images show labeling for NCS-1 in spines and dendritic shafts. No quantifications. DAB signal may diffuse to a rather large distance from the primary antibody, making the spatial resolution of such information difficult to interpret, hence the annotation to 'postsynaptic cytosol' .. Experimental description: Three adult Wistar rats and two adult rhesus monkeys (Macaca mulatta) of both sexes were perfused, and brain tissue was prepared as described.
Gene products: Ncs1

Annotated activities:
1. activity of Ncs1 [electron microscopy, immunodetection assay: PMID 12351722]
   occurs in: postsynapse (part of striatum) [PMID 12351722]